MNXR144011: RXN-2424.c

Reaction: cis-3,4-dehydroadipyl-CoA (MNXM2649) = (E)-2,3-didehydroadipoyl-CoA (MNXM739674)
Mass and charge balanced.
Compounds:
- cis-3,4-dehydroadipyl-CoA (MNXM2649; chebi:58786), C27H37N7O19P3S, charge -5, SMILES CC(C)(COP(=O)([O-])OP(=O)([O-])OC[C@H]1O[C@@H](N2C=NC3=C2N=CN=C3N)[C@H](O)[C@@H]1OP(=O)([O-])[O-])[C@@H](O)C(=O)NCCC(=O)NCCSC(=O)C/C=C\CC(=O)[O-]
- (E)-2,3-didehydroadipoyl-CoA (MNXM739674; chebi:195329), C27H37N7O19P3S, charge -5, SMILES CC(C)(COP(=O)([O-])OP(=O)([O-])OC[C@H]1O[C@@H](N2C=NC3=C2N=CN=C3N)[C@H](O)[C@@H]1OP(=O)([O-])[O-])[C@@H](O)C(=O)NCCC(=O)NCCSC(=O)/C=C/CCC(=O)[O-]
EC numbers: 5.3.3

The same reaction in each source database:
- KEGG R11769: 3,4-Didehydroadipyl-CoA <=> 5-Carboxy-2-pentenoyl-CoA
- MetaCyc RXN-2424: cis-3,4-dehydroadipyl-CoA => (2E)-5-carboxy-2-pentenoyl-CoA
- ModelSEED rxn23788 (RXN-2424.c): 3,4-Didehydroadipyl-CoA = trans-2,3-dehydroadipyl-coA
